# The Pore-forming Equinatoxin (Equinatoxin) Family (TC 1.C.38)

Transporter Classification Database family. Class 1: Channels/Pores; subclass 1.C: Pore-Forming Toxins (Proteins and Peptides).

Sea anemones such as Actinia equina, Heteractis magnifica, and Stichodactyla helianthus produce a variety of sequence related toxins (called actinoporins) including Equinatoxins 1A,-1D, II, III, IV, V, etc. They have been given alternative designations such as Tenebrosin C (for Equinatoxin II), cytolysin, and hemolytic toxin. These cardiac stimulatory hemolysins penetrate membranes forming ion permeable, cation-selective pores, also permeable to small neutral solutes. They cause a variety of phenotypes in mammals including platelet aggregation, cytotoxicity of a variety of animal cells, lysis of some cells, and vasospasm of coronary vessels. They are of 175-179 aas in length and form tetrameric pore-forming structures in membranes. The 3-dimensional structure of the soluble form of equinatoxin II has been solved (Anastasiadis et al., 2001). The radius of the Sticholysin pore has been shown to be about 1.2 nm (diameter, ~2 nm). Pore size is independent of toxin concentration and is the same in biological and artificial membranes (Tejuca et al., 2001). Pore formation requires a flexible N-terminal region and a stable β-sandwich (Kristan et al., 2004). Actinoporins comprise a multigene family consisting of 47 representatives expressed in the sea anemone tentacles as prepropeptide-coding transcripts. Phylogenetic analysis revealed that actinoporin clustering is consistent with the division of sea anemones into superfamilies and families (Leychenko et al. 2018). The structural mechanisms of pore formation and host-pathogen interaction of PFTs at an atomic level have been reviewed (Li et al. 2021).

Equinatoxin II inserts into the membrane via a two-step membrane-binding process involving an exposed cluster of aromatic residues (step 1) and a flexible N-terminal amphipathic α-helix (step 2) (Hong et al., 2002). The first step is similar to that of the evolutionarily distant cholesterol-dependent cytolysins. Interaction is dependent on sphingomyelin, and lipid phase coexistence favors membrane insertion (Barlic et al., 2004; Biserka et al., 2008; Schoen et al., 2008).

Equinatoxin II (EqtII) from Actinia equina and Sticholysin II (StnII) from Stichodactyla helianthus are the actinoporins that have been studied in greatest detail. Both proteins display a beta-sandwich fold composed of 10 β-strands flanked on each side by two short alpha-helices. Two-dimensional crystallization on lipid monolayers has allowed the determination of low-resolution models of tetrameric structures distinct from the pore. Wild-type EqtII and StnII, as well as a nice collection of natural and artificially made variants of both proteins, have been produced in Escherichia coli and purified. Four regions of the actinoporin structure seem to play an important role. The phosphatidyl choline or sphingomyelin-binding site and a cluster of exposed aromatic residues, together with a basic region, may be involved in the initial interaction with the membrane, whereas the amphipathic N-terminal region is essential for oligomerization and pore formation (Alegre-Cebollaba et al., 2007). Pore formation proceeds in at least four steps: Monomer binding to the membrane interface, assembly of four monomers, and at least two distinct conformational changes driving to the final formation of the functional pore. Sticholysin I is almost identical to sticholysin II. Conformational flexibility at the N-terminus of the protein does not provide higher affinity for the membrane, although it is necessary for correct pore formation (Alegre-Cebollada et al., 2008). An AF domain superfamily (abbreviated from actinoporin-like proteins and fungal fruit-body lectins) has been defined. It contains members from at least three animal and two plant phyla. On the basis of functional properties of some members, Crnigoj Kristan et al., 2009 hypothesised that AF domains mediate peripheral membrane interactions.

Fragaceatoxin C (FraC) is an α-barrel pore-forming toxin (PFT). The crystal structures of FraC at four different stages of the lytic mechanism have been determined at 3.1Å resolution, namely the water-soluble state, the monomeric lipid-bound form, an assembly intermediate and the fully assembled transmembrane pore (Tanaka et al. 2015). The structure of the transmembrane pore exhibits a unique architecture composed of both protein and lipids, with some of the lipids lining the pore wall, acting as assembly cofactors. The pore exhibits lateral fenestrations that expose the hydrophobic core of the membrane to the aqueous environment. The incorporation of lipids from the target membrane within the structure of the pore provides a membrane-specific trigger for the activation of this haemolytic toxin.

The assembly of the functional transmembrane pore requires several intermediate steps ranging from a water-soluble monomeric species to the multimeric ensemble inserted in the cell membrane. The non-lytic oligomeric intermediate is known as a prepore. Morante et al. 2016 employed single-particle cryo-electron microscopy (cryo-EM) and atomic force microscopy (AFM) to identify a prepore species of the actinoporin fragaceatoxin C (FraC) (TC# 1.C.38.1.12) bound to lipid vesicles. The size of the prepore coincides with that of the functional pore except for the transmembrane region, which is absent in the prepore. In the prepore species, the N-terminus is not inserted in the bilayer but is exposed to the aqueous solution.

Sea anemones (Cnidaria, Anthozoa, and Actiniaria) use toxic peptides to incapacitate and immobilize prey and to deter potential predators. Their toxin arsenal is complex, targeting a variety of functionally important protein complexes and macromolecules involved in cellular homeostasis. Among these, actinoporins are one of the better characterized toxins; these venom proteins form a pore in cellular membranes containing sphingomyelin. Macrander and Daly 2016 used a combined bioinformatic and phylogenetic approach to investigate how actinoporins have evolved across three superfamilies of sea anemones (Actinioidea, Metridioidea, and Actinostoloidea). Their analysis identified 90 candidate actinoporins across 20 species. They also found clusters of six actinoporin-like genes in five species of sea anemone (Nematostella vectensis, Stomphia coccinea, Epiactis japonica, Heteractis crispa, and Diadumene leucolena); these actinoporin-like sequences resembled actinoporins but have a higher sequence similarity with toxins from fungi, cone snails, and Hydra. Comparative analysis of the candidate actinoporins highlighted variable and conserved regions within actinoporins that may pertain to functional variation.Multiple residues are involved in initiating sphingomyelin recognition and membrane binding. Residues thought to be involved with oligomerization were variable, while those forming the phosphocholine (POC) binding site and the N-terminal region involved with cell membrane penetration were highly conserved (Macrander and Daly 2016).

Equinatoxin II (EqtII), fragaceatoxin C (FraC), and sticholysins I and II (StnI and StnII, respectively), produced by three different sea anemone species, are the only actinoporins whose molecular structures had been studied in depth as of Jan, 2017. These four proteins show high sequence identities and practically coincident three-dimensional structures, but, their pore-forming activities are quite different depending on the model lipid system employed (García-Linares et al. 2016). These varied responses to lipid composition may be a consequence of their distinct specificities and/or membrane binding affinities. Trp residues play a major role in membrane recognition and binding, but these residues have only a minor influence on the diffusion and oligomerization steps needed to assemble a functional pore (García-Linares et al. 2016).

The generalized transport reaction catalyzed by members of the equinatoxin family is:

Small molecule (in) small molecule (out)